di-2-pyridylketone-4,4-dimethyl-3-thiosemicarbazone
Mus musculus, Comparative Toxicogenomics Database, MeSH C539263

Interactions in context:
- di-2-pyridylketone-4,4-dimethyl-3-thiosemicarbazone inhibits the reaction [[Tetradecanoylphorbol Acetate co-treated with Ionomycin co-treated with IL2 protein] results in increased expression of IL2RA protein] (PMID 23134680)
- Acetylcysteine inhibits the reaction [di-2-pyridylketone-4,4-dimethyl-3-thiosemicarbazone inhibits the reaction [[Tetradecanoylphorbol Acetate co-treated with Ionomycin] results in increased expression of IL2RA protein]] (PMID 23134680)
- bathocuproine sulfonate inhibits the reaction [di-2-pyridylketone-4,4-dimethyl-3-thiosemicarbazone inhibits the reaction [[Tetradecanoylphorbol Acetate co-treated with Ionomycin] results in increased expression of IL2RA protein]] (PMID 23134680)
- di-2-pyridylketone-4,4-dimethyl-3-thiosemicarbazone inhibits the reaction [[Tetradecanoylphorbol Acetate co-treated with Ionomycin] results in increased expression of IL2RA mRNA] (PMID 23134680)
- di-2-pyridylketone-4,4-dimethyl-3-thiosemicarbazone inhibits the reaction [[Tetradecanoylphorbol Acetate co-treated with Ionomycin] results in increased expression of IL2RA protein] (PMID 23134680)
- tetrathiomolybdate inhibits the reaction [di-2-pyridylketone-4,4-dimethyl-3-thiosemicarbazone inhibits the reaction [[Tetradecanoylphorbol Acetate co-treated with Ionomycin] results in increased expression of IL2RA protein]] (PMID 23134680)

Effects on cell and tissue processes:
- Acetylcysteine inhibits the reaction [di-2-pyridylketone-4,4-dimethyl-3-thiosemicarbazone inhibits the reaction [[Tetradecanoylphorbol Acetate co-treated with Ionomycin] results in increased positive regulation of T cell activation]], in T-Lymphocytes, Cells, Cultured (PMID 23134680)
- bathocuproine sulfonate inhibits the reaction [di-2-pyridylketone-4,4-dimethyl-3-thiosemicarbazone inhibits the reaction [[Tetradecanoylphorbol Acetate co-treated with Ionomycin] results in increased positive regulation of T cell activation]], in T-Lymphocytes, Cells, Cultured (PMID 23134680)
- di-2-pyridylketone-4,4-dimethyl-3-thiosemicarbazone inhibits the reaction [[Tetradecanoylphorbol Acetate co-treated with Ionomycin] results in increased positive regulation of T cell activation], in T-Lymphocytes, Cells, Cultured (PMID 23134680)
- tetrathiomolybdate inhibits the reaction [di-2-pyridylketone-4,4-dimethyl-3-thiosemicarbazone inhibits the reaction [[Tetradecanoylphorbol Acetate co-treated with Ionomycin] results in increased positive regulation of T cell activation]], in T-Lymphocytes, Cells, Cultured (PMID 23134680)
